# Malonyl-[ACP] methyltransferase (Biotin synthesis protein BioC, bioC, UniProt P12999)

Organism: Escherichia coli K-12
EC: 2.1.1.197

## Function
Involved in biotin biosynthetic process. BioC is involved in an early, but chemically unexplored, step in the conversion of pimelic acid to biotin.

## Reactions catalysed
a malonyl-[acp] + S-Adenosylmethionine => S-Adenosylhomocysteine + a malonyl-[acp] methyl ester

## Reactions it takes part in
bioC => Malonyl-[ACP] methyltransferase